Organism: Homo sapiens
Source: miRTarBase
Content: experimentally tested microRNA to target interactions; genes are those of the organism named

Weak evidence from HITS-CLIP, PMID 19536157 (8):
- ARMC10 (armadillo repeat containing 10)
- CACNB2 (calcium voltage-gated channel auxiliary subunit beta 2)
- FGD6 (FYVE, RhoGEF and PH domain containing 6)
- HMBOX1 (homeobox containing 1)
- MN1 (MN1 proto-oncogene, transcriptional regulator)
- RANBP2 (RAN binding protein 2)
- TGFBR2 (transforming growth factor beta receptor 2)
- UBE2W (ubiquitin conjugating enzyme E2 W)

Weak evidence from HITS-CLIP, PMID 23313552 (3):
MMGT1, LONRF3, CEMIP2

Weak evidence from HITS-CLIP, PMID 23706177 (1):
- TRMT9B (tRNA methyltransferase 9B (putative))

Weak evidence from HITS-CLIP, PMID 23824327 (13):
- AFF1 (ALF transcription elongation factor 1)
- ANAPC7 (anaphase promoting complex subunit 7)
- ANXA4 (annexin A4)
- EPB41L3 (erythrocyte membrane protein band 4.1 like 3)
- MAPK6 (mitogen-activated protein kinase 6)
- ORAI1 (ORAI calcium release-activated calcium modulator 1)
- SAR1A (secretion associated Ras related GTPase 1A)
- SCN1A (sodium voltage-gated channel alpha subunit 1)
- TCP11L1 (t-complex 11 like 1)
- TMPPE (transmembrane protein with metallophosphoesterase domain)
- TOR1AIP2 (torsin 1A interacting protein 2)
- TSC1 (TSC complex subunit 1)
- ZNF705A (zinc finger protein 705A)

Weak evidence from HITS-CLIP, PMID 24906430 (1):
- KATNAL1 (katanin catalytic subunit A1 like 1)

Weak evidence from HITS-CLIP, PMID 27418678 (3):
SET TTC39B XXYLT1

Weak evidence from PAR-CLIP, PMID 20371350 (15):
- SFT2D2 (SFT2 domain containing 2)
- EIF4A3 (eukaryotic translation initiation factor 4A3)
- NHS (NHS actin remodeling regulator)
- ZNF277 (zinc finger protein 277)
- HMGB1 (high mobility group box 1)
- BAG4 (BAG cochaperone 4)
- CNTNAP2 (contactin associated protein 2)
- CENPQ (centromere protein Q)
- YRDC (yrdC N6-threonylcarbamoyltransferase domain containing)
- LRRC58 (leucine rich repeat containing 58)
- GFPT1 (glutamine--fructose-6-phosphate transaminase 1)
- ZNF678 (zinc finger protein 678)
- CLDN12 (claudin 12)
- PTP4A1 (protein tyrosine phosphatase 4A1)
- LCOR (ligand dependent nuclear receptor corepressor)

Weak evidence from PAR-CLIP, PMID 21572407 (5):
TMEM185B H2BC21 ARGLU1 ZNF608 DAPK2

Weak evidence from PAR-CLIP, PMID 22012620 (10):
- ARHGAP15 (Rho GTPase activating protein 15)
- TMEM220 (transmembrane protein 220)
- PLEKHG2 (pleckstrin homology and RhoGEF domain containing G2)
- ACOT9 (acyl-CoA thioesterase 9)
- UGT2A2 (UDP glucuronosyltransferase family 2 member A2)
- ATP6V1C1 (ATPase H+ transporting V1 subunit C1)
- GPC6 (glypican 6)
- UGT2A1 (UDP glucuronosyltransferase family 2 member A1 complex locus)
- ZNF780A (zinc finger protein 780A)
- STYK1 (STY kinase 1)

Weak evidence from PAR-CLIP, PMID 22100165 (14):
ADH5, CCDC59, CHD7, CNNM3, CRIPT, GOLGA6L10, GOLGA6L4, GOLGA8H, GOLGA8J, GOLGA8M, MAN1A2, MSH6, PACSIN2, TRIM5

Weak evidence from PAR-CLIP, PMID 22291592 (1):
- CLDN1 (claudin 1)

Weak evidence from PAR-CLIP, PMID 23446348 (9):
- NUCKS1 (nuclear casein kinase and cyclin dependent kinase substrate 1)
- INCENP (inner centromere protein)
- ZNFX1 (zinc finger NFX1-type containing 1)
- MNX1 (motor neuron and pancreas homeobox 1)
- FLCN (folliculin)
- GNL3L (G protein nucleolar 3 like)
- DNAJC10 (DnaJ heat shock protein family (Hsp40) member C10)
- C1orf50 (chromosome 1 open reading frame 50)
- LDHD (lactate dehydrogenase D)

Weak evidence from PAR-CLIP, PMID 23592263 (8):
G3BP1 KLHL21 NRAS SFMBT2 TMEM214 KIF5B PCNA BZW1

Weak evidence from PAR-CLIP, PMID 23708386 (1):
- TMEM167A (transmembrane protein 167A)

Weak evidence from PAR-CLIP, PMID 24398324 (3):
CDC42SE1, IGF1R, PLEKHF2

Weak evidence from PAR-CLIP, PMID 26701625 (1):
- CLDND1 (claudin domain containing 1)

Weak evidence from PAR-CLIP, PMID 27292025 (5):
- YPEL4 (yippee like 4)
- PCF11 (PCF11 cleavage and polyadenylation factor subunit)
- NFE2L1 (NFE2 like bZIP transcription factor 1)
- PROX1 (prospero homeobox 1)
- PPP2CA (protein phosphatase 2 catalytic subunit alpha)

microRNA: hsa-miR-548u
